MNXR185476: reaction in the MetaNetX namespace

Reaction: loganin (MNXM1570) + Reduced flavin (MNXM728242) + O2 (MNXM735438) = Flavin (MNXM729101) + secologanin (MNXM823) + 2 H2O (WATER)
Not balanced or not checked.

The same reaction in each source database:
- ModelSEED rxn43997: O2 + Loganin + Reduced flavin = 2 H2O + H+ + Secologanin + Flavin
